Organism: Candida tropicalis (Yeast)

Sub-pathway: zymosterol from lanosterol
Step 1 of 6: Lanosterol 14-alpha demethylase, gene ERG11, UniProt P14263, EC 1.14.14.154
  a 14alpha-methyl steroid + 3 reduced [NADPH--hemoprotein reductase] + 3 O2 => a Delta(14) steroid + formate + 3 oxidized [NADPH--hemoprotein reductase] + 4 H2O + 4 H(+) [RHEA:54028]
  a 14alpha-methyl steroid + reduced [NADPH--hemoprotein reductase] + O2 => a 14alpha-hydroxymethyl steroid + oxidized [NADPH--hemoprotein reductase] + H2O + H(+) [RHEA:68060]
  a 14alpha-hydroxymethyl steroid + reduced [NADPH--hemoprotein reductase] + O2 => a 14alpha-formyl steroid + oxidized [NADPH--hemoprotein reductase] + 2 H2O + H(+) [RHEA:68064]
  a 14alpha-formyl steroid + reduced [NADPH--hemoprotein reductase] + O2 => a Delta(14) steroid + formate + oxidized [NADPH--hemoprotein reductase] + H2O + 2 H(+) [RHEA:68068]
  lanosterol + 3 reduced [NADPH--hemoprotein reductase] + 3 O2 => 4,4-dimethyl-5alpha-cholesta-8,14,24-trien-3beta-ol + formate + 3 oxidized [NADPH--hemoprotein reductase] + 4 H2O + 4 H(+) [RHEA:25286]
  lanosterol + reduced [NADPH--hemoprotein reductase] + O2 => 32-hydroxylanosterol + oxidized [NADPH--hemoprotein reductase] + H2O + H(+) [RHEA:75103]
  32-hydroxylanosterol + reduced [NADPH--hemoprotein reductase] + O2 => 32-oxolanosterol + oxidized [NADPH--hemoprotein reductase] + 2 H2O + H(+) [RHEA:75107]
  32-oxolanosterol + reduced [NADPH--hemoprotein reductase] + O2 => 4,4-dimethyl-5alpha-cholesta-8,14,24-trien-3beta-ol + formate + oxidized [NADPH--hemoprotein reductase] + H2O + 2 H(+) [RHEA:75111]
  eburicol + 3 reduced [NADPH--hemoprotein reductase] + 3 O2 => 14-demethyleburicol + formate + 3 oxidized [NADPH--hemoprotein reductase] + 4 H2O + 4 H(+) [RHEA:75439]
  eburicol + reduced [NADPH--hemoprotein reductase] + O2 => 32-hydroxyeburicol + oxidized [NADPH--hemoprotein reductase] + H2O + H(+) [RHEA:75427]
  32-hydroxyeburicol + reduced [NADPH--hemoprotein reductase] + O2 => 32-oxoeburicol + oxidized [NADPH--hemoprotein reductase] + 2 H2O + H(+) [RHEA:75431]
  32-oxoeburicol + reduced [NADPH--hemoprotein reductase] + O2 => 14-demethyleburicol + formate + oxidized [NADPH--hemoprotein reductase] + H2O + 2 H(+) [RHEA:75435]
  Cofactors: heme
  Location: Membrane
  Function: Sterol 14alpha-demethylase that plays a critical role in the third module of ergosterol biosynthesis pathway, being ergosterol the major sterol component in fungal membranes that participates in a variety of functions (By similarity). The third module or late pathway involves the ergosterol synthesis itself through consecutive reactions that mainly occur in the endoplasmic reticulum (ER) membrane (By similarity). In filamentous fungi, during the initial step of this module, lanosterol (lanosta-8,24-dien-3beta-ol) can be metabolized to eburicol (By similarity). Sterol 14alpha-demethylase catalyzes the three-step oxidative removal of the 14alpha-methyl group (C-32) of both these sterols in the form of formate, and converts eburicol and lanosterol to 14-demethyleburicol (4,4,24-trimethylergosta-8,14,24(28)-trienol) and 4,4-dimethyl-5alpha-cholesta-8,14,24-trien-3beta-ol, respectively, which are further metabolized by other enzymes in the pathway to ergosterol (By similarity). Can also use substrates not intrinsic to fungi, such as 24,25-dihydrolanosterol (DHL), producing 4,4-dimethyl-8,14-cholestadien-3-beta-ol, but at lower rates than the endogenous substrates (By similarity).

Pathway: zymosterol biosynthesis (steroid biosynthesis) in Candida tropicalis (Yeast).
